MNXR121192: reaction in the MetaNetX namespace

Reaction: nocardicin G + O2 = nocardicin F + H2O
Mass and charge balanced.

The same reaction in each source database:
- MetaCyc RXN-17834: nocardicin G + dioxygen = nocardicin E + H2O + H+
- ModelSEED rxn45364: O2 + Nocardicin G = H2O + H+ + Nocardicin E
